incednine biosynthetic gene cluster from Streptomyces sp. ML694-90F3 (MIBiG BGC0000078)

Organism: Streptomyces sp. ML694-90F3 (NCBI taxon 1265536)
Biosynthetic class: PKS
Locus: AB767280.1
Annotation: completeness unknown, quality questionable.

Compounds
- incednine: C42H63N3O8, 737.4615 Da; SMILES CN[C@H]1CC[C@H](O[C@@H]2CO[C@@H](O[C@H]3\C=C/C=C/C(/C)=C/C=C/C(/C)=C/C[C@H](C)NC(=O)\C(OC)=C\C(\C)=C\C=C\C=C\[C@@]3(C)O)[C@H](NC)[C@H]2O)O[C@@H]1C; bioactivity: cytotoxic, inhibitor; database ids npatlas:NPA014992

Genes, in cluster order
- BAP34699.1: superfamily I DNA and RNA helicase-like protein
- BAP34700.1: hypothetical protein
- BAP34701.1: hypothetical protein
- idnA (BAP34702.1): MbtH-like protein. predicted role: biosynthetic, additional
- idnS1 (BAP34703.1): LmbE family protein. predicted role: biosynthetic, additional; domains PIG-L
- idnS2 (BAP34704.1): UDP-glucose/GDP-mannose dehydrogenase. predicted role: biosynthetic, additional
- idnS3 (BAP34705.1): NAD-dependent epimerase/dehydratase. predicted role: biosynthetic, additional; domain order NAD_binding_4
- idnR1 (BAP34706.1): LuxR-family transcriptional regulator. predicted role: regulatory
- idnL1 (BAP34707.1): AMP-dependent synthetase and ligase. predicted role: biosynthetic, additional; domain order AMP-binding
- idnL2 (BAP34708.1): malonyl-CoA-ACP transacylase. predicted role: biosynthetic, additional; domain order PKS_AT
- idnL3 (BAP34709.1): (PLP)-dependent aspartate aminotransferase superfamily. predicted role: biosynthetic, additional; domain order Aminotran_1_2
- idnL4 (BAP34710.1): radical-SAM L-lysine 2,3-aminomutase
- idnL5 (BAP34711.1): proline iminopeptidase. predicted role: biosynthetic, additional; domains PF00561, Abhydrolase_6
- idnS4 (BAP34712.1): glycosyltransferase. predicted role: biosynthetic, additional; domains MGT
- idnS5 (BAP34713.1): methyltransferase. predicted role: biosynthetic, additional
- idnS6 (BAP34714.1): dTDP-glucose 4,6-dehydratase. predicted role: biosynthetic, additional; domain order NAD_binding_4
- idnS7 (BAP34715.1): glucose-1-phosphate thymidylyltransferase. predicted role: biosynthetic, additional; domains NTP_transf_3
- idnS8 (BAP34716.1): N-methyltransferase. predicted role: biosynthetic, additional
- idnL6 (BAP34717.1): acyl carrier protein. predicted role: biosynthetic, additional; domain order PP-binding
- idnL7 (BAP34718.1): AMP-dependent synthetase and ligase. predicted role: biosynthetic, additional; domain order AMP-binding
- idnO1 (BAP34719.1): cytochrome P450. predicted role: biosynthetic, additional; domains p450
- BAP34720.1: transcriptional regulator
- BAP34721.1: hypothetical protein
- BAP34722.1: hypothetical protein. predicted role: other
- BAP34723.1: hypothetical protein
- BAP34724.1: Putative hydrolase
- BAP34725.1: hypothetical protein
- BAP34726.1: thymidylate synthase
- BAP34727.1: nucleoside diphosphate kinase
- BAP34728.1: hypothetical protein
- BAP34729.1: DNA polymerase III
- BAP34730.1: hypothetical protein
- BAP34731.1: oxidoreductase. predicted role: biosynthetic, additional
- BAP34732.1: hypothetical protein
- idnP1 (BAP34733.1): type I polyketide synthase. predicted role: biosynthetic; domain order ACP - PKS_KS(Modular-KS) - PKS_AT - PKS_DH - PKS_KR - PKS_PP - PKS_KS(Modular-KS) - PKS_AT - PKS_DH - PKS_KR - ACP - PKS_Docking_Cterm
- idnP2 (BAP34734.1): type I polyketide synthase. predicted role: biosynthetic; domain order PKS_Docking_Nterm - PKS_KS(Modular-KS) - PKS_AT - PKS_DH - PKS_KR - PKS_PP - PKS_KS(Modular-KS) - PKS_AT - PKS_DH - PKS_KR - ACP - PKS_KS(Modular-KS) - PKS_AT - PKS_DH - PKS_KR - PKS_PP - PKS_Docking_Cterm
- idnB (BAP34735.1): thioesterase involved in non-ribosomal peptide biosynthesis. predicted role: biosynthetic, additional; domain order Thioesterase
- idnT1 (BAP34736.1): ABC-type multidrug transport system. predicted role: transport
- idnT2 (BAP34737.1): ABC-type multidrug transport system. predicted role: transport
- idnR2 (BAP34738.1): regulatory protein TetR. predicted role: regulatory
- idnP3 (BAP34739.1): type I polyketide synthase. predicted role: biosynthetic; domain order PKS_Docking_Nterm - PKS_KS(Modular-KS) - PKS_AT - PKS_DH - PKS_KR - PKS_PP - PKS_KS(Modular-KS) - PKS_AT - PKS_DH - PKS_KR - ACP - PKS_Docking_Cterm
- idnP4 (BAP34740.1): type I polyketide synthase. predicted role: biosynthetic; domain order PKS_Docking_Nterm - PKS_KS(Modular-KS) - PKS_AT - PKS_KR - PKS_PP - PKS_Docking_Cterm
- idnS9 (BAP34741.1): glycosyltransferase. predicted role: biosynthetic; domains MGT
- idnS10 (BAP34742.1): NDP-hexose 2,3-dehydratase
- idnS11 (BAP34743.1): NDP-hexose-3-ketoreductase. predicted role: biosynthetic, additional
- idnS12 (BAP34744.1): NDP-hexose-3,4-dehydratase. predicted role: biosynthetic, additional; domains DegT_DnrJ_EryC1, Aminotran_5
- idnS13 (BAP34745.1): aminotransferase. predicted role: biosynthetic, additional; domain order Aminotran_1_2
- idnS14 (BAP34746.1): glycosyltransferase. predicted role: biosynthetic; domains MGT
- idnO2 (BAP34747.1): cytochrome P450. predicted role: biosynthetic, additional; domains p450
- idnS15 (BAP34748.1): glycosyltransferase. predicted role: biosynthetic; domains Glyco_transf_28, MGT
- BAP34749.1: glutamate-1-semialdehyde aminotransferase. predicted role: biosynthetic, additional; domain order Aminotran_3
- BAP34750.1: dehydrogenase. predicted role: biosynthetic, additional; domain order PKS_KR
- BAP34751.1: hypothetical protein
- BAP34752.1: phytanoyl-CoA dioxygenase. predicted role: biosynthetic, additional; domains PhyH
- BAP34753.1: hypothetical protein
- BAP34754.1: hypothetical protein
- BAP34755.1: hypothetical protein
- BAP34756.1: hypothetical protein. predicted role: regulatory
- BAP34757.1: hypothetical protein
- BAP34758.1: hypothetical protein
- BAP34759.1: hypothetical protein
- BAP34760.1: hypothetical protein
- BAP34761.1: O-methyltransferase. predicted role: biosynthetic, additional; domains PCMT, Methyltransf_3
- BAP34762.1: secreted protein
- idnP5 (BAP34763.1): type I polyketide synthase. predicted role: biosynthetic; domain order PKS_KS(Modular-KS) - PKS_AT - PKS_DH - PKS_KR - PKS_PP - PKS_KS(Modular-KS) - PKS_AT - PKS_DH - PKS_KR - PKS_PP - Thioesterase
- idnM1 (BAP34764.1): glyceryl-ACP oxidoreductase. predicted role: biosynthetic, additional
- idnM2 (BAP34765.1): acyl carrier protein. predicted role: biosynthetic, additional; domain order PP-binding
- idnM3 (BAP34766.1): acyl-CoA dehydrogenase. predicted role: biosynthetic, additional; domains Acyl-CoA_dh_N, Acyl-CoA_dh_M, Acyl-CoA_dh_1
- idnM4 (BAP34767.1): FkbH-like protein. predicted role: biosynthetic, additional; domain order FkbH
- idnM5 (BAP34768.1): O-methyltransferase. predicted role: biosynthetic, additional; domains Methyltransf_3
- BAP34769.1: hypothetical protein
- BAP34770.1: spermidine synthase
- BAP34771.1: hypothetical protein
- BAP34772.1: hypothetical protein
- BAP34773.1: hypothetical protein

References: PMID 23921821